Fusobacterium nucleatum pathogenesis in colorectal cancer
Fusobacterium nucleatum and colorectal cancer: A review. Fu-Mei Shang, et al. World J Gastrointest Oncol. 2018 Mar 15;10(3):71-81. PMC5852398, F1

Underlying mechanism of Fusobacterium nucleatum pathogenesis in colorectal cancer. (1) In pathway 1, the FadA in Fusobacterium nucleatum (F. nucleatum) adheres to and invades human epithelial cells and endothelial cells, and inflammatory cytokine (IL-6, IL-8, IL-10, IL-18, TNF-α and NF-κB) levels increase in a proinflammatory microenvironment that accelerates the progression of colorectal tumors; (2) In pathway 2, FadA interacts with E-cadherin on the epithelial cell, activates β-catenin signaling, increases NF-κB inflammatory gene expression and promotes tumor cells proliferation. However, F. nucleatum-infected cells increase the expression of miRNA by activating Toll-like receptor and further promote the release of miRNA; (3) In pathway 3 and 4, F. nucleatum dampens human T-cell activation in a tumor immunosuppressive microenvironment that supports tumor cell growth by blocking the mid-G1 phase of cell cycle and attracting myeloid-derived suppressor cells; and (4) In pathway 5, the interaction between Fap2 of F. nucleatum and the human inhibitory receptor TIGIT induce human lymphocytes cell death and generate a tumor immunosuppressive microenvironment that promotes colorectal tumor progression. MDSC: Myeloid-derived suppressor cell; TLR: Toll-like receptor.
